Reactions with no subsystem in an organism that the file does not name
Subsystem of Published model iCR744, a genome-scale metabolic model of an organism that the file does not name. It holds 118 reactions and 121 genes.

1. alanine racemase (irreversible) (ALARi)
   ala-L → ala-D  (cytoplasm)
   Genes: Rfer_0488

2. 2-dehydro-3-deoxy-6-phosphogalactonate aldolase (DD6PGA)
   2dh3dgal6p → g3p + pyr  (cytoplasm)
   Genes: Rfer_0951 or Rfer_0950

3. transaldolase (TAL)
   g3p + s7p ⇌ e4p + f6p  (cytoplasm)
   Genes: Rfer_1126

4. 3-deoxy-D-arabino-heptulosonate 7-phosphate synthetase (DAHPS)
   e4p + h2o + pep → 2dda7p + pi  (cytoplasm)
   Genes: Rfer_3367 or Rfer_0482

5. 4-hydroxy-4-methyl-2-oxoglutarate aldolase (4HMOGA)
   4choa ⇌ oaa + pyr  (cytoplasm)
   Genes: Rfer_0337

6. aspartate transaminase (ASPTA1)
   akg + asp-L ⇌ glu-L + oaa  (cytoplasm)
   Genes: Rfer_0881

7. gammaglutamyl putrescine synthetase (GGLUPTS)
   atp + glu-L + ptrc → adp + ggluptrc + h + pi  (cytoplasm)
   Genes: Rfer_0350

8. gammaglutamyl putrescine oxidase (GGLUPTO)
   ggluptrc + h2o + o2 → ggluaba + h2o2 + nh4  (cytoplasm)
   Genes: Rfer_0347

9. gammaglutamyl-gamma-aminobutyraldehyde dehydrogenase (GGLUGABDH)
   ggluaba + h2o + nadp → ggluabt + 2 h + nadph  (cytoplasm)
   Genes: Rfer_0986 or Rfer_3585 or Rfer_0356

10. gammaglutamyl-gamma-aminobutyrate hydrolase (GGLUGABH)
   ggluabt + h2o → 4abut + glu-L  (cytoplasm)
   Genes: Rfer_0349

11. glutamate-cysteine ligase (GLUCYSL)
   atp + cys-L + glu-L → adp + glucys + h + pi  (cytoplasm)
   Genes: Rfer_3571 or Rfer_0763

12. 4-hydroxy-2-oxovalerate aldolase (HOXVA)
   4h2oxv → acald + pyr  (cytoplasm)
   Genes: Rfer_0454

13. lactaldehyde dehydrogenase (LCAD)
   h2o + lald-L + nad ⇌ 2 h + lac-L + nadh  (cytoplasm)
   Genes: Rfer_0121 or Rfer_2866

14. L-Lactate dehydrogenase (ubiquinone) (L__LACD2)
   lac-L + ubq8 → pyr + ubq8h2  (cytoplasm)
   Genes: Rfer_2351

15. R.ferrireducens Biomass Equation (BIO_Rfer3)
   0.00034 4hba + 59.81 atp + 0.000345 coa + 0.00104 dna_Eco + 0.00069 fad + 0.1598 glycogen + 59.81 h2o + 3.4e-05 hemeO + 0.00102 hmfurn + 0.00908 lps_EC + 0.0022 nadh + 0.0017 nadph + 0.02614 peptido_EC + 0.00256 plipid_Eco + 0.005088 protein_Eco + 0.03527 ptrc + 3.4e-05 pydx5p + 0.006566 rna_Eco + 0.00713 spmd + 0.05 thf + 0.00034 thmpp + 0.00034 ubq8h2 + 0.003 udpg → 59.81 adp + 59.81 h + 59.81 pi  (cytoplasm)

16. L-Lactate dehydrogenase (menaquinone) (L__LACD3)
   lac-L + mqn8 → mql8 + pyr  (cytoplasm)
   Genes: Rfer_2351

17. 2-methylisocitrate hydratase (MICITH)
   2mcacn + h2o → micit  (cytoplasm)
   Genes: Rfer_1806 or Rfer_2366

18. anthranilate synthase (ANS1)
   chor + gln-L → anth + glu-L + h + pyr  (cytoplasm)
   Genes: Rfer_3607 or Rfer_3605

19. creatininase (CRET)
   crtn + h2o → creat  (cytoplasm)
   Genes: Rfer_3746

20. L-allo-threonine aldolase (THRLAD)
   thr-LA → acald + gly  (cytoplasm)
   Genes: Rfer_3604

21. urease (UREA2)
   h2o + 2 h + urea → co2 + 2 nh4  (cytoplasm)
   Genes: Rfer_3399 and Rfer_3400 and Rfer_3402

22. 4-hydroxybenzoyl-CoA thioesterase (4HBTE)
   4hbcoa + h2o ⇌ 4hbz + coa + h  (cytoplasm)
   Genes: Rfer_0270

23. 4-hydroxybenzoate 3-monooxygenase (HBZ3MO)
   4hbz + h + nadph + o2 → 34dhbz + h2o + nadp  (cytoplasm)
   Genes: Rfer_0339

24. protocatechuate 4,5-oxidoreductase (PC45DO)
   34dhbz + o2 ⇌ 4chms + h  (cytoplasm)
   Genes: Rfer_0330 or Rfer_0331

25. 4-carboxy-2-hydroxymuconate-6-semialdehyde dehydrogenase (4CHSDH)
   4chms + h2o + nadp ⇌ 4chccm + 2 h + nadph  (cytoplasm)
   Genes: Rfer_0329

26. 4-Carboxy-4-hydroxy-2-oxoadipate hydrolase (4CHOAHL)
   4chccm + h2o ⇌ 4choa  (cytoplasm)

27. benzoylCoA reductase (BCR)
   2 atp + benzcoa + 2 h2o + nadh ⇌ 2 adp + ch15deccoa + h + nad + 2 pi  (cytoplasm)
   Genes: Rfer_2850

28. glutaryl-CoA dehydrogenase (GCOAD)
   glutcoa + nadp → b2coa + co2 + nadph  (cytoplasm)
   Genes: Rfer_4070

29. 3-Fumarylpyruvate acylhydrolase (APYRH)
   3fpyr + h2o → fum + h + pyr  (cytoplasm)
   Genes: Rfer_2567

30. 3-carboxy-cis,cis-muconate cycloisomerase (CMCI)
   2c25dho ⇌ 3cmuc + h  (cytoplasm)
   Genes: Rfer_0014

31. CDP-glucose 4,6-dehydratase (CDPGD)
   cdpglc ⇌ cdpddg + h2o  (cytoplasm)
   Genes: Rfer_1251

32. Trehalose synthase (TRES)
   malt ⇌ tre  (cytoplasm)
   Genes: Rfer_2160

33. beta-glucosidase (cellobiose) (BG(CELLB))
   cellb + h2o → 2 glc-D  (extracellular)
   Genes: Rfer_1113

34. fructokinase (FRUK)
   atp + fru → adp + f6p + h  (cytoplasm)
   Genes: Rfer_0963 or Rfer_1904

35. D-malate dehydrogenase (NAD) (ME1x_D)
   mal-D + nad → co2 + nadh + pyr  (cytoplasm)
   Genes: Rfer_0440

36. Propionate kinase (PPAK)
   adp + ppap ⇌ atp + ppa  (cytoplasm)
   Genes: Rfer_2975

37. GDPmannose 4,6-dehydratase (GDPMD)
   gdpman → gdpddm + h2o  (cytoplasm)
   Genes: Rfer_1237

38. 3-hydroxyacyl-CoA dehydrogenase (acetoacetyl-CoA) (AACOR2)
   aacoa + h + nadph ⇌ 3hbacoa + nadp  (cytoplasm)
   Genes: Rfer_2560

39. acylphosphatase (ACTPASE)
   actp + h2o → ac + h + pi  (cytoplasm)
   Genes: Rfer_1453

40. O-Acetyl-L-homoserine acetate-lyase (adding methanethiol) (METACH)
   achms + h2s ⇌ ac + hcys-L  (cytoplasm)
   Genes: Rfer_3160 or Rfer_1327

41. 1,3-propanediol dehydrogenase (PPN13D)
   13ppd + nad ⇌ 3hppnl + h + nadh  (cytoplasm)
   Genes: Rfer_1965

42. 2-oxoglutarate dehydrogenase (AKGD)
   akg + coa + nad → co2 + nadh + succoa  (cytoplasm)
   Genes: Rfer_2321 or Rfer_2214 or Rfer_2320

43. adenosylmethionine-8-amino-7-oxononanoate transaminase (AMAOT)
   8aonn + amet ⇌ amob + dann  (cytoplasm)
   Genes: Rfer_0373

44. Oxygen Independent coproporphyrinogen-III oxidase (CPPPGOAN)
   2 amet + cpppg3 + 2 fdxo-4:2 + 2 nadph → 2 co2 + 2 dad-5 + 2 fdxr-4:2 + 2 h + 2 met-L + 2 nadp + pppg9  (cytoplasm)
   Genes: Rfer_1938

45. L-methionine S-oxide reductase (H2O2) (METSR__S2)
   h2o2 + met-L → h2o + metox  (cytoplasm)
   Genes: Rfer_2598

46. L-methionine-S-oxide reductase (trdrd) (METSR__S1)
   metox + trdrd → h2o + met-L + trdox  (cytoplasm)
   Genes: Rfer_2598

47. amine oxidase (copper-containing ) (AMINOX9)
   h2o + met-L + o2 → 4met2obut + h2o2 + nh4  (cytoplasm)
   Genes: Rfer_2111

48. adenosine 5'-phosphosulfate reductase; (APSPT)
   aps + trdrd ⇌ amp + 2 h + so3 + trdox  (cytoplasm)
   Genes: Rfer_2458

49. 1-deoxy-D-xylulose-5-phosphate reductoisomerase (DXPRI)
   dxyl5p + h + nadph ⇌ 2me4p + nadp  (cytoplasm)
   Genes: Rfer_1994

50. 4a-hydroxytetrahydrobiopterin dehydratase (HTHBPD)
   5678thh → 78dhp + h2o  (cytoplasm)
   Genes: Rfer_1410

51. nicotinate-nucleotide adenylyltransferase (NNAT)
   atp + h + nicrnt → dnad + ppi  (cytoplasm)
   Genes: Rfer_2078

52. thiamine-phosphate kinase (TMPKr)
   atp + thmmp ⇌ adp + thmpp  (cytoplasm)
   Genes: Rfer_0529

53. hydrogen dehydrogenase (HDH)
   h2 + nad ⇌ h + nadh  (cytoplasm)
   Genes: (Rfer_3857 and Rfer_3858) or (Rfer_3855 and Rfer_3856)

54. (3R)-3-Hydroxybutanoyl-[acyl-carrier protein]:NADP+ oxidoreductase (HBUR1)
   actACP + h + nadph → 3hbACP + nadp  (cytoplasm)
   Genes: Rfer_4047

55. 3R)-3-Hydroxydodecanoyl-[acyl-carrier-protein]:NADP+ oxidoreductase (HDDR5)
   3oxddACP + h + nadph → 3hddACP + nadp  (cytoplasm)
   Genes: Rfer_4047

56. (3R)-3-Hydroxydecanoyl-[acyl-carrier-protein]:NADP+ oxidoreductase (HDER4)
   3oxdeACP + h + nadph → 3hdeACP + nadp  (cytoplasm)
   Genes: Rfer_4047

57. (3R)-3-Hydroxypalmitoyl-[acyl-carrier-protein]:NADP+ oxidoreductase (HHDR7)
   3oxhdACP + h + nadph → 3hpaACP + nadp  (cytoplasm)
   Genes: Rfer_4047

58. (3R)-3-Hydroxyhexanoyl-[acyl-carrier-protein]:NADP+ oxidoreductase (HHYR2)
   3oxhACP + h + nadph → 3hhACP + nadp  (cytoplasm)
   Genes: Rfer_4047

59. (3R)-3-Hydroxyoctanoyl-[acyl-carrier-protein]:NADP+ oxidoreductase (HOCR3)
   3oxocACP + h + nadph → 3hocACP + nadp  (cytoplasm)
   Genes: Rfer_4047

60. (3R)-3-Hydroxyoctadecanoyl-[acyl-carrier-protein]:NADP+ oxidoreductase (HODR8)
   3oxocdacp + h + nadph → 3hocdacp + nadp  (cytoplasm)
   Genes: Rfer_4047

61. 3R)-3-Hydroxytetradecanoyl-[acyl-carrier-protein]:NADP+ oxidoreductase (HTDR6)
   3oxtdACP + h + nadph → 3htdACP + nadp  (cytoplasm)
   Genes: Rfer_4047

62. 3-hydroxybutyrate dehydrogenase (HBUTD)
   3hbut-R + nad ⇌ acac + h + nadh  (cytoplasm)
   Genes: Rfer_2069

63. S-Formylglutathione hydrolase (FGLUTH)
   fglut-S + h2o → for + gthrd + h  (cytoplasm)
   Genes: Rfer_0122

64. 4-amino-4-deoxy-L-arabinose transferase (ARA4NT)
   2 ara4n-L + 2 h + lipa → ara4n-lipa + 2 h2o  (cytoplasm)
   Genes: Rfer_0769

65. CDPdiacylglycerol-serine O-phosphatidyltransferase (CDPDSP)
   cdpdag + ser-L → cmp + h + ps  (cytoplasm)
   Genes: Rfer_3325

66. acetyl-CoA C-acyltransferase (2-Methyl-3-acetoacetyl-CoA) (ACACT10rr)
   2maacoa + coa ⇌ accoa + ppcoa  (cytoplasm)
   Genes: Rfer_3516

67. Acetyl-CoA:L-homoserine O-acetyltransferase (HSAT)
   accoa + hom-L ⇌ achms + coa  (cytoplasm)
   Genes: Rfer_0406

68. acyl-CoA dehydrogenase (isobutyryl-CoA) (ACOAD19)
   2 ibcoa + o2 → 2 2mp2coa + 2 h2o  (cytoplasm)
   Genes: Rfer_4207

69. acyl-CoA dehydrogenase (decanoyl-CoA) (ACOAD4), EC 1.3.99.3
   dccoa + nad ⇌ dc2coa + h + nadh  (cytoplasm)
   Genes: Rfer_2268 or Rfer_3842 or Rfer_4070 or Rfer_2593 or Rfer_3838 or Rfer_2592

70. acyl-CoA dehydrogenase (dodecanoyl-CoA) (ACOAD5)
   ddcoa + nad ⇌ h + nadh + trans-dd2coa  (cytoplasm)
   Genes: Rfer_2268 or Rfer_3842 or Rfer_4070 or Rfer_2593 or Rfer_3838 or Rfer_2592

71. fatty-acid--CoA ligase (Iso-C14:0) (FACOAL140(ISO))
   atp + coa + fa1 ⇌ amp + fa1coa + ppi  (cytoplasm)
   Genes: Rfer_1006 or Rfer_0699 or Rfer_3284 or Rfer_4067

72. fatty-acid--CoA ligase (anteiso-C15:0) (FACOAL150(anteiso))
   atp + coa + fa4 ⇌ amp + fa4coa + ppi  (cytoplasm)
   Genes: Rfer_1006 or Rfer_0699 or Rfer_3284 or Rfer_4067

73. fatty-acid--CoA ligase (Iso-C15:0) (FACOAL150(ISO))
   atp + coa + fa3 ⇌ amp + fa3coa + ppi  (cytoplasm)
   Genes: Rfer_1006 or Rfer_0699 or Rfer_3284 or Rfer_4067

74. fatty-acid--CoA ligase (Iso-C16:0) (FACOAL160(ISO))
   atp + coa + fa6 ⇌ amp + fa6coa + ppi  (cytoplasm)
   Genes: Rfer_1006 or Rfer_0699 or Rfer_3284 or Rfer_4067

75. fatty-acid--CoA ligase (Iso-C16:1) (FACOAL161(ISO))
   atp + coa + fa5 ⇌ amp + fa5coa + ppi  (cytoplasm)
   Genes: Rfer_1006 or Rfer_0699 or Rfer_3284 or Rfer_4067

76. fatty-acid--CoA ligase (anteiso-C17:0) (FACOAL170(anteiso))
   atp + coa + fa12 ⇌ amp + fa12coa + ppi  (cytoplasm)
   Genes: Rfer_1006 or Rfer_0699 or Rfer_3284 or Rfer_4067

77. fatty-acid--CoA ligase (Iso-C17:0) (FACOAL170(ISO))
   atp + coa + fa11 ⇌ amp + fa11coa + ppi  (cytoplasm)
   Genes: Rfer_1006 or Rfer_0699 or Rfer_3284 or Rfer_4067

78. fatty-acid--CoA ligase (anteiso-C17:1) (FACOAL171(anteiso))
   atp + coa + fa10 ⇌ amp + fa10coa + ppi  (cytoplasm)
   Genes: Rfer_1006 or Rfer_0699 or Rfer_3284

79. fatty-acid--CoA ligase (Iso-C17:1) (FACOAL171(ISO))
   atp + coa + fa9 ⇌ amp + fa9coa + ppi  (cytoplasm)
   Genes: Rfer_1006 or Rfer_0699 or Rfer_3284 or Rfer_4067

80. DNA replication, E. coli (DNASYN_Eco)
   100 atp + 25 datp + 25 dctp + 25 dgtp + 25 dttp + 100 h2o → 100 adp + dna_Eco + 100 h + 100 pi + 100 ppi  (cytoplasm)

81. Phospholipid synthesis reaction, E. coli (PLIPSYN_Eco)
   0.057 clpn_EC + 2 h2o + 0.688 pe_EC + 0.193 pg_EC + 0.062 ps_EC → 0.5 pi + plipid_Eco  (cytoplasm)

82. RNA replication, E. coli (RNASYN_Eco)
   126 atp + 20 ctp + 32 gtp + 100 h2o + 22 utp → 100 adp + 100 h + 100 pi + 100 ppi + rna_Eco  (cytoplasm)

83. 4,5-dihydroxy-2,3-pentanedione cyclization (spontaneous) (DHPTDC)
   dhptd → h2o + hmfurn  (cytoplasm)

84. NH4OH dissociation (NH4OHD)
   h + nh4oh ⇌ h2o + nh4  (cytoplasm)

85. dGTPase (DGTPH)
   dgtp + h2o → dgsn + pppi  (cytoplasm)
   Genes: Rfer_2927

86. dITP pyrophosphatase (ITPASE)
   ditp + h2o → dimp + ppi  (cytoplasm)
   Genes: Rfer_1630

87. XTP pyrophosphatase (XTPASE)
   h2o + xtp → h + ppi + xmp  (cytoplasm)
   Genes: Rfer_1630

88. pyrimidine-nucleoside phosphorylase (uracil) (PYNP2)
   pi + uri ⇌ r1p + ura  (cytoplasm)
   Genes: Rfer_2241

89. cardiolipin synthetase (CLPNS)
   cdpdag + pgly → cdlp + cmp + h  (cytoplasm)
   Genes: Rfer_2153

90. glutaminyl-tRNA synthase (glutamine-hydrolysing) (GLUADT)
   atp + gln-L + glutrna + h2o → adp + glntrna + glu-L + h + pi  (cytoplasm)
   Genes: Rfer_3924 and Rfer_3925 and Rfer_3926

91. Protein synthesis, E. coli (PROTSYN_Eco)
   103 alatrna + 59 argtrna + 48 asntrna + 48 asptrna + 18 cystrna + 53 glntrna + 53 glutrna + 53 glytrna + 2000 gtp + 2000 h2o + 19 histrna + 58 iletrna + 90 leutrna + 69 lystrna + 31 mettrna + 37 phetrna + 44 protrna + 43 sertrna + 51 thrtrna + 11 trptrna + 28 tyrtrna + 85 valtrna → 2000 gdp + 3001 h + 2000 pi + protein_Eco + 103 trnaala + 59 trnaarg + 48 trnaasn + 48 trnaasp + 18 trnacys + 53 trnagln + 53 trnaglu + 53 trnagly + 19 trnahis + 58 trnaile + 90 trnaleu + 69 trnalys + 31 trnamet + 37 trnaphe + 44 trnapro + 43 trnaser + 51 trnathr + 11 trnatrp + 28 trnatyr + 85 trnaval  (cytoplasm)

92. phosphonoacetate hydrolase (PPACH)
   h2o + ppac → ac + pi  (cytoplasm)
   Genes: Rfer_3747

93. polyphosphate kinase (PPIK)
   atp + ppi → adp + pppi  (cytoplasm)
   Genes: Rfer_2017

94. Quinone oxidoreductase (NADPH12)
   h + nadph + ubq8 → nadp + ubq8h2  (cytoplasm)
   Genes: Rfer_1429

95. NAD transhydrogenase (THD5)
   nad + nadph → nadh + nadp  (cytoplasm)
   Genes: Rfer_3753 and Rfer_3754

96. glucose 6-phosphate dehydrogenase (G6PDH)
   g6p + nadp → 6pgl + h + nadph  (cytoplasm)
   Genes: Rfer_4034

97. glucose 6-phosphate dehydrogenase (G6PDHy)
   g6p + nadp ⇌ 6pgl + h + nadph  (cytoplasm)
   Genes: Rfer_1125

98. phosphogluconate dehydrogenase (PGDH)
   6pgc + nadp → co2 + nadph + ru5p-D  (cytoplasm)
   Genes: Rfer_4033

99. phosphogluconate dehydratase (PGDHY)
   6pgc → 2ddg6p + h2o  (cytoplasm)
   Genes: Rfer_2060

100. exopolyphosphatase (EPPP)
   h2o + polypi → h + pi  (cytoplasm)
   Genes: Rfer_2032

101. 3-deoxy-manno-octulosonate cytidylyltransferase (DMOCT)
   ctp + kdo → ckdo + ppi  (cytoplasm)
   Genes: Rfer_3157 or Rfer_1242

102. Piperidine-6-carboxylate dehydrogenase (P6CDH)
   1ppr6p + 2 h2o + nad → 2aadp + h + nadh  (cytoplasm)
   Genes: Rfer_3228

103. 3-dehydroquinate dehydratase (DHQD1)
   3dhq ⇌ 3dhsk + h2o  (cytoplasm)
   Genes: Rfer_2381

104. shikimate dehydrogenase (SHK3D)
   3dhsk + h + nadph ⇌ nadp + skm  (cytoplasm)
   Genes: Rfer_3413

105. superoxide dismutase (SOD)
   2 h + 2 o2- → h2o2 + o2  (cytoplasm)
   Genes: Rfer_3151

106. adenosylcobyric acid synthase (ADCOBHEXS)
   adcobdam + 4 atp + 4 gln-L + 4 h2o → adcobhex + 4 adp + 4 glu-L + 4 h + 4 pi  (cytoplasm)
   Genes: Rfer_2612

107. adenosylcobinamide-phosphate synthase (ADCOBAS)
   1ap2ol + adcobhex → adcoba + h2o  (cytoplasm)
   Genes: Rfer_2616

108. Adenosyl cobinamide kinase (ADCOBAK)
   adcoba + atp → adcobap + adp + h  (cytoplasm)
   Genes: Rfer_2622

109. cob(II)yrinic acid a,c-diamide reductase (CO2DAMR)
   2 co2dam + nadh → 2 co1dam + h + nad  (cytoplasm)
   Genes: Rfer_2617

110. dihydrofolate reductase (DHFOR3)
   fol + h + 2 nadph ⇌ 2 nadp + thf  (cytoplasm)
   Genes: Rfer_2985

111. nicotinate-nucleotide-dimethylbenzimidazole phosphoribosyltransferase (NNDMBRT2)
   ribflv → dmbzid + unknown1  (cytoplasm)
   Genes: Rfer_2611

112. alpha-ribazole-5-phosphatase (RBZP)
   5prdmbz + h2o → pi + rdmbzi  (cytoplasm)
   Genes: Rfer_2609

113. cobalamin-5'-phosphate synthase (COBPS)
   adgcoba + rdmbzi → cobamcoa + gmp + h  (cytoplasm)
   Genes: Rfer_2610

114. NAD-dependent threonine 4-phosphate dehydrogenase (THPDH)
   nad + phthr → amopbut-L + h + nadh  (cytoplasm)
   Genes: Rfer_3565

115. pyrroline-5-carboxylate reductase (P5CRy)
   1pyr5c + 2 h + nadph → nadp + pro-L  (cytoplasm)
   Genes: Rfer_3679

116. proline oxidase (PRO1z)
   fad + pro-L → 1pyr5c + fadh2 + h  (cytoplasm)
   Genes: Rfer_2811

117. isoquinoline 1-oxidoreductase (IQNLOR)
   2 ficytcc + h2o + iqnl ⇌ 2 focytcc + 2 h + iqnln  (cytoplasm)
   Genes: Rfer_0864 and Rfer_0863

118. cytochrome-c peroxidase (CYCPO)
   2 focytcc + h2o2 + 2 h → 2 ficytcc + 2 h2o  (cytoplasm)
   Genes: Rfer_3124

Genes: Rfer_0488, Rfer_0951, Rfer_0950, Rfer_0454, Rfer_0121, Rfer_2866, Rfer_1806, Rfer_2366, Rfer_3607, Rfer_3605, Rfer_0881, Rfer_3746, Rfer_0406, Rfer_3160, Rfer_1327, Rfer_2598, Rfer_3679, Rfer_3604, Rfer_3399, Rfer_3400, Rfer_3402, Rfer_0986, Rfer_3585, Rfer_0356, Rfer_0349, Rfer_0347, Rfer_0350, Rfer_2811, Rfer_0270, Rfer_2850, Rfer_4070, Rfer_0329, Rfer_0337, Rfer_2567, Rfer_0014, Rfer_0339, Rfer_0330, Rfer_0331, Rfer_1251, Rfer_2160, Rfer_1113, Rfer_0963, Rfer_1904, Rfer_0440, Rfer_2975, Rfer_1237, Rfer_2560, Rfer_1453, Rfer_1965, Rfer_2321, Rfer_2214, Rfer_2320, Rfer_0373, Rfer_1938, Rfer_1994, Rfer_3571, Rfer_0763, Rfer_1410, Rfer_2078, Rfer_0529, Rfer_3857, Rfer_3858, Rfer_3855, Rfer_3856, Rfer_0864, Rfer_0863, Rfer_4047, Rfer_2069, Rfer_0122, Rfer_0769, Rfer_3325, Rfer_3516, Rfer_4207, Rfer_2268, Rfer_3842, Rfer_2593, Rfer_3838, Rfer_2592, Rfer_1006, Rfer_0699, Rfer_3284, Rfer_4067, Rfer_2927, Rfer_1630, Rfer_2241, Rfer_2111, Rfer_2458, Rfer_2153, Rfer_3124, Rfer_3924, Rfer_3925, Rfer_3926, Rfer_3747, Rfer_2017, Rfer_1429, Rfer_3753, Rfer_3754, Rfer_4034, Rfer_1125, Rfer_4033, Rfer_2060, Rfer_1126, Rfer_2032, Rfer_3157, Rfer_1242, Rfer_3228, Rfer_3367, Rfer_0482, Rfer_2381, Rfer_3413, Rfer_2351, Rfer_3151, Rfer_2622, Rfer_2616, Rfer_2612, Rfer_2617, Rfer_2610, Rfer_2985, Rfer_2611, Rfer_2609, Rfer_3565